Pathway: UDP-4-deoxy-4-formamido-beta-L-arabinose biosynthesis
Organism: Pseudomonas fluorescens (strain ATCC BAA-477 / NRRL B-23932 / Pf-5)

Class: Nucleotide-sugar biosynthesis

Sub-pathway: UDP-4-deoxy-4-formamido-beta-L-arabinose from UDP-alpha-D-glucuronate
Step 1 of 3: Bifunctional polymyxin resistance protein ArnA, gene arnA (PFL_3045), UniProt Q4KC82, EC 2.1.2.13, 1.1.1.305
  UDP-alpha-D-glucuronate + NAD(+) = UDP-beta-L-threo-pentopyranos-4-ulose + CO2 + NADH [RHEA:24702]
  UDP-4-amino-4-deoxy-beta-L-arabinose + (6R)-10-formyltetrahydrofolate = UDP-4-deoxy-4-formamido-beta-L-arabinose + (6S)-5,6,7,8-tetrahydrofolate + H(+) [RHEA:24706]
  Function: Bifunctional enzyme that catalyzes the oxidative decarboxylation of UDP-glucuronic acid (UDP-GlcUA) to UDP-4-keto-arabinose (UDP-Ara4O) and the addition of a formyl group to UDP-4-amino-4-deoxy-L-arabinose (UDP-L-Ara4N) to form UDP-L-4-formamido-arabinose (UDP-L-Ara4FN). The modified arabinose is attached to lipid A and is required for resistance to polymyxin and cationic antimicrobial peptides.
  Evidence for the pathway: by sequence model
Step 2 of 3: UDP-4-amino-4-deoxy-L-arabinose--oxoglutarate aminotransferase, gene arnB (PFL_3043), UniProt Q4KC84, EC 2.6.1.87
  UDP-4-amino-4-deoxy-beta-L-arabinose + 2-oxoglutarate = UDP-beta-L-threo-pentopyranos-4-ulose + L-glutamate [RHEA:24710]
  Cofactors: pyridoxal 5'-phosphate
  Function: Catalyzes the conversion of UDP-4-keto-arabinose (UDP-Ara4O) to UDP-4-amino-4-deoxy-L-arabinose (UDP-L-Ara4N). The modified arabinose is attached to lipid A and is required for resistance to polymyxin and cationic antimicrobial peptides.
  Evidence for the pathway: by sequence model
Step 3 of 3: Bifunctional polymyxin resistance protein ArnA, gene arnA (PFL_3045), UniProt Q4KC82, EC 2.1.2.13, 1.1.1.305
  UDP-alpha-D-glucuronate + NAD(+) = UDP-beta-L-threo-pentopyranos-4-ulose + CO2 + NADH [RHEA:24702]
  UDP-4-amino-4-deoxy-beta-L-arabinose + (6R)-10-formyltetrahydrofolate = UDP-4-deoxy-4-formamido-beta-L-arabinose + (6S)-5,6,7,8-tetrahydrofolate + H(+) [RHEA:24706]
  Evidence for the pathway: by sequence model
